MNXR164736: reaction in the MetaNetX namespace

Reaction: a reduced two electron carrier + N-glucosaminyl-3-amino-5-hydroxybenzoyl-[acyl-carrier protein] = 3-{[(2S,3S,4S,5R)-2-amino-3,4,5,6-tetrahydroxyhexyl]amino}-5-hydroxybenzoyl-[acp] + Acceptor
Not balanced or not checked.
Compounds:
- a reduced two electron carrier (MNXM36; metacycM:Donor-H2), H4*, charge 0, SMILES [H][*]([H])([H])[H]
- N-glucosaminyl-3-amino-5-hydroxybenzoyl-[acyl-carrier protein] (MNXM743950; metacycM:N-Glucosaminyl-AHBA-ACP), C27H42N5O14PS*2, charge 0, SMILES [*]N[C@@H](COP(=O)([O-])OCC(C)(C)[C@@H](O)C(=O)NCCC(=O)NCCSC(=O)C1=CC(O)=CC(N[C@H]2O[C@H](CO)[C@@H](O)[C@H](O)[C@H]2[NH3+])=C1)C([*])=O
- 3-{[(2S,3S,4S,5R)-2-amino-3,4,5,6-tetrahydroxyhexyl]amino}-5-hydroxybenzoyl-[acp] (MNXM743736; metacycM:2-Amino-4OH-Hexamino-Hydroxybenzoyl-ACP), C27H44N5O14PS*2, charge 0, SMILES [*]N[C@@H](COP(=O)([O-])OCC(C)(C)[C@@H](O)C(=O)NCCC(=O)NCCSC(=O)C1=CC(NC[C@H]([NH3+])[C@H](O)[C@H](O)[C@H](O)CO)=CC(O)=C1)C([*])=O
- Acceptor (MNXM8975; keggC:C00028)

The same reaction in each source database:
- MetaCyc RXN-20317: N-glucosaminyl-3-amino-5-hydroxybenzoyl-[acyl-carrier protein] + a reduced two electron carrier => 3-{[(2S,3S,4S,5R)-2-amino-3,4,5,6-tetrahydroxyhexyl]amino}-5-hydroxybenzoyl-[acp] + an oxidized electron carrier
